UMP biosynthesis via salvage pathway in Escherichia coli O17:K52:H18 (strain UMN026 / ExPEC)

Class: Pyrimidine metabolism

Sub-pathway: UMP from uracil
Step 1 of 1: Uracil phosphoribosyltransferase, gene upp (ECUMN_2811), UniProt B7N680, EC 2.4.2.9
  UMP + diphosphate = 5-phospho-alpha-D-ribose 1-diphosphate + uracil [RHEA:13017]
  Cofactors: Mg(2+)
  Regulation: Allosterically activated by GTP.
  Function: Catalyzes the conversion of uracil and 5-phospho-alpha-D-ribose 1-diphosphate (PRPP) to UMP and diphosphate.
  Evidence for the pathway: by sequence model
